LPS (Lipopolysaccharide)
Signalling relations curated in SPIKE. Organism: Homo sapiens.
LPS is a component of the outer membrane of Gram-negative bacteria and triggers NF-kB and IRF activation through bindingto the TLR4 receptor.

- Downstream: LPS activates (+) TLR4 by physical interaction [Chau 2008, PMID 18353649]